Caption: Glycolysis, braking down glucose to pyruvate, is yielding low amounts of ATP, yet provides important intermediary metabolites for anabolic reactions and shapes T cell immune functioning. In mitochondria, full oxidation of pyruvate greatly increases the bioenergetic efficiency of cells. C3b–CD46-medited signaling enhances both glycolysis and mitochondrial respiration (1). Oxygen is toxic and inevitably linked with oxidative molecular damage brought by reactive oxygen species (ROS). However, evolution has incorporated ROS as indispensible signaling molecules, and triggering intracellular C5aR1 via C5a during T cell activation impacts on oxygen metabolism and mediates increased production of ROS (2). Mitochondria are furthermore key organelles in orchestrating programmed cell death, which is triggered by the release of cytochrome c and increased ROS production. In T cell homeostasis, complement drives pro-survival pathways. Specifically, C3a generated intracellularly binds it receptor, C3aR, expressed on lysosomes, thereby maintaining constant low-level activation of the mechanistic target of rapamycin (mTOR), which in turn controls glycolysis and mitochondrial function and biogenesis (3). Yet, context specifically, complement also plays critical roles in the regulation of apoptosis: While C3b–CD46-mediated signals counteract apoptosis in stimulated cells via Bcl-2 expression induction (4), local generation of C5a can activate the same anti-apoptotic Bcl-2 pathway but also promote apoptosis via autocrine C5aR1 signaling via the extracellular signal regulated kinase (ERK) pathway (5). Of note, the role(s) of the alternative C5aR2 in these pathways is currently least well understood. Gluc=glucose; G6P=glucose-6-phosphate; F1,6BP=fructose,1,6,-bisphosphate; G3P=glyceraldehyde-3-phosphate; Pyr=pyruvate; Lac=lactate; TCA=tricarboxylic acid cycle; ETC=electron transport chain.
Paper: Complement-mediated regulation of metabolism and basic cellular processes. Christoph Hess, et al. Immunity. ;45(2):240-254. PMC5019180, Figure 1
Pathway figure: Complement-mediated regulation of metabolism and basic cellular processes
